Pathway figure: A proposed biosynthetic pathway for isoliquiritigenin oxidation to hispidol and QVE as catalyzed by MtPRX1, MtPRX2, and MtPRX3 enzymes in E
Paper: Integrated Metabolite and Transcript Profiling Identify a Biosynthetic Mechanism for Hispidol in Medicago truncatula Cell Cultures. Mohamed A. Farag, et al. Plant Physiol. 2009 Nov;151(3):1096-1113. PMC2773099, F9

Caption: A proposed biosynthetic pathway for isoliquiritigenin oxidation to hispidol and QVE as catalyzed by MtPRX1, MtPRX2, and MtPRX3 enzymes in E. coli cell lysates (modified from ). The pathway is initiated with the PRX-catalyzed generation of a phenoxy radical (II), and the subsequent steps most likely occur nonenzymatically. The additional steps include radical rearrangement (III) followed by oxygenation of the α-carbon (IV) and epoxide cyclization with the β-carbon (V). The epoxide radical is then utilized for the propagation of an additional substrate radical (i.e. conversion of I to II), which initiates a new cycle of the reaction, and it is converted to the neutral molecule. The neutral epoxide is then reduced and dehydrated to form VIII or the epoxide VII. These products then readily convert to hispidol or the QVE. The specific end products observed for each of the M. truncatula PRXs are indicated in the final steps.
